Curated chemical-gene interactions, Comparative Toxicogenomics Database
Organism: Homo sapiens

The compound results in increased expression of protein:
- CD86, ICAM1 (PMID 29743441)
- CD80 (PMID 31958493)
- CXCL8 (PMID 31734321)
- VEGFA (PMID 25617811)

The compound results in increased expression of mRNA:
- ATF3, CXCL8 (PMID 27965148)

The compound results in increased activity of promoter:
- AKR1C2 (PMID 21195160)

The compound results in increased secretion of protein:
- CXCL8 (PMID 20541004)

Interactions in context:
- Citric Acid inhibits the reaction [the compound results in increased expression of CD86 protein] (PMID 29743441)
- Hydrochloric Acid inhibits the reaction [the compound results in increased expression of CD86 protein] (PMID 29743441)
- Lactic Acid inhibits the reaction [the compound results in increased expression of CD86 protein] (PMID 29743441)
- Citric Acid inhibits the reaction [the compound results in increased expression of ICAM1 protein] (PMID 29743441)
- Hydrochloric Acid inhibits the reaction [the compound results in increased expression of ICAM1 protein] (PMID 29743441)
- Lactic Acid inhibits the reaction [the compound results in increased expression of ICAM1 protein] (PMID 29743441)

Effects on cell and tissue processes:
- the compound results in increased positive regulation of transcription from RNA polymerase II promoter in response to oxidative stress, in Keratinocytes, Cell Line (PMID 32335162)

Compound: imidazolidinyl urea (MeSH C006048)
